Organism: Rhodobacterales
Source: RegPrecise 3
Regulator type: Transcription factor
Regulation mode: repressor
Genomes: Silicibacter pomeroyi DSS-3 (6 genes); Paracoccus denitrificans PD1222 (9 genes)
Most common sites: CATACTTCCATACTAGTCGG, CCGACTAGTATGGAAGTATG, TTTACTAGTATGCAAGTATG

Regulated gene orthologs, most conserved first:
- uxuA (Mannonate dehydratase (EC 4.2.1.8)): 2 of 2 genomes (SPO1723, Pden_5061)
- uxuB (D-mannonate oxidoreductase (EC 1.1.1.57)): 2 of 2 genomes (SPO1724, Pden_5060)
- rspR (Transcriptional regulator for L-gulonate utilization, GntR family): 2 of 2 genomes (SPO1722, Pden_5067)
- rspP (L-gulonate/D-mannonate-specific TRAP-type transport system, periplasmic component): 2 of 2 genomes (SPO1721, Pden_5066)
- rspQ (L-gulonate/D-mannonate-specific TRAP-type transport system, small permease component): 2 of 2 genomes (SPO1720, Pden_5065)
- rspM (L-gulonate/D-mannonate-specific TRAP-type transport system, large permease component): 2 of 2 genomes (SPO1719, Pden_5064)
- rspB (L-gulonate dehydrogenase, COG1063 family): 1 of 2 genomes (Pden_5063)
- COG1304 (L-lactate dehydrogenase (FMN-dependent) and related alpha-hydroxy acid dehydrogenases): 1 of 2 genomes (Pden_5062)
- kdgK (2-dehydro-3-deoxygluconate kinase (EC 2.7.1.45)): 1 of 2 genomes (Pden_5059)

Regulog: RspR - Rhodobacterales
Biological process: L-gulonate utilization
Effector: L-gulonate; D-mannonate
Regulator family: GntR/Others
